MNXR168651: reaction in the MetaNetX namespace

Reaction: UDP-N-acetyl-alpha-D-galactosamine (MNXM1100890) + a globoside NOR1 (d18:1(4E)) (MNXM742370) = UDP (MNXM1102128) + a globoside NORint (d18:1(4E)) (MNXM742372)
Not balanced or not checked.

The same reaction in each source database:
- Rhea 45344: a globoside NOR1 (d18:1(4E)) + UDP-N-acetyl-alpha-D-galactosamine = a globoside NORint (d18:1(4E)) + UDP + H(+)
